Text mining of the figure suggests these Homo sapiens genes: SHH, SMO, GLI1, SUFU
Text mining of the figure suggests these Mus musculus genes: Shh, Smo, Gli1, Sufu

Caption: Schematic diagram of the proposed molecular mechanism by which metformin exerts anticancer effects via AMPK-mediated inhibition of the Shh signaling pathway in medulloblastoma.
Paper: Effects of metformin on Sonic hedgehog subgroup medulloblastoma progression: In vitro and in vivo studies. Huangyi Fang, et al. Front Pharmacol. 2022;13:928853. PMC9585190, F7
Pathway figure: Metformin on Sonic hedgehog subgroup medulloblastoma progression: In vitro and in vivo studies
